MNXR172794: reaction in the MetaNetX namespace

Reaction: NADH (MNXM10) + AKR4C9 (MNXM1100160) = Enzyme-ligand complex (MNXM162296)
Not balanced or not checked.
EC numbers: 1.1.1

The same reaction in each source database:
- SABIO-RK 15004: NADH + AKR4C9 = Enzyme-ligand complex
